Testosterone signalling
Organism: Mus musculus
Source: CellChatDB v2

Ligand -> receptor pairs (+ joins subunits):
1. Testosterone (made or released through Akr1d1) -> Ar (non-protein signaling)
2. Testosterone (made or released through Hsd17b12) -> Ar (non-protein signaling)
3. Testosterone (made or released through Hsd17b3) -> Ar (non-protein signaling)

Ligand-side genes: Akr1d1 (Aldo-keto reductase family 1 member D1); Hsd17b12 (Very-long-chain 3-oxoacyl-CoA reductase); Hsd17b3 (17-beta-hydroxysteroid dehydrogenase type 3)
Receptor genes: Ar (Androgen receptor)